flavin prenyltransferase
Rhea reaction RHEA:37743

Enzyme classification: EC 2.5.1.129, flavin prenyltransferase
Equation: dimethylallyl phosphate + FMNH2 = prenylated FMNH2 + phosphate
Left side:
- dimethylallyl phosphate [prenyl phosphate(2−)]: CHEBI:88052; formula C5H9O4P, charge -2; SMILES CC(C)=CCOP(=O)([O-])[O-]
- FMNH2 [FMNH2(2−)]: CHEBI:57618; formula C17H21N4O9P, charge -2; SMILES Cc1cc2c(cc1C)N(C[C@H](O)[C@H](O)[C@H](O)COP(=O)([O-])[O-])c1[nH]c(=O)[nH]c(=O)c1N2
Right side:
- prenylated FMNH2 [prenyl-FMNH2(2−)]: CHEBI:87467; formula C22H29N4O9P, charge -2; SMILES Cc1cc2c3c(c1C)C(C)(C)CCN3C1C(=O)NC(=O)N=C1N2C[C@H](O)[C@H](O)[C@H](O)COP(=O)([O-])[O-]
- phosphate [hydrogenphosphate]: CHEBI:43474; formula HO4P, charge -2; SMILES O=P([O-])([O-])O
Reaction SMILES (left to right): CC(C)=CCOP(=O)([O-])[O-].CC1=C(C)C=C2C(=C1)NC1=C(NC(=O)NC1=O)N2C[C@H](O)[C@H](O)[C@H](O)COP(=O)([O-])[O-]>>CC1=C(C)C2=C3C(=C1)N(C[C@H](O)[C@H](O)[C@H](O)COP(=O)([O-])[O-])C1=NC(=O)NC(=O)C1N3CCC2(C)C.O=P([O-])([O-])O
Status: approved, chemically balanced.
Gene Ontology function: GO:0106141 flavin prenyltransferase activity
Cross-references: EcoCyc RXN-16937; MetaCyc RXN-16937; KEGG R11225
Comment: Multi-step reaction: RHEA:81591 and RHEA:81595

Enzymes curated in Swiss-Prot (38 proteins, 37 organisms):
- Pseudomonas aeruginosa (strain ATCC 15692 / DSM 22644 / CIP 104116 / JCM 14847 / LMG 12228 / 1C / PRS 101 / PAO1): ubiX, Flavin prenyltransferase UbiX (Q9HX08; experimental; PMID:26083743)
- Aeropyrum pernix (strain ATCC 700893 / DSM 11879 / JCM 9820 / NBRC 100138 / K1): ubiX, Flavin prenyltransferase UbiX (Q9YBF0; by sequence model)
- Alkalihalophilus pseudofirmus (strain ATCC BAA-2126 / JCM 17055 / OF4) (Bacillus pseudofirmus): ubiX, Flavin prenyltransferase UbiX (P94300; by sequence model)
- Aquifex aeolicus (strain VF5): ubiX, Flavin prenyltransferase UbiX (O66811; by sequence model)
- Archaeoglobus fulgidus (strain ATCC 49558 / DSM 4304 / JCM 9628 / NBRC 100126 / VC-16): ubiX, Flavin prenyltransferase UbiX (O29054; by sequence model)
- Bacillus subtilis (strain 168): bsdB, Probable UbiX-like flavin prenyltransferase (P94404; by sequence model)
- Campylobacter jejuni subsp. jejuni serotype O:2 (strain ATCC 700819 / NCTC 11168): ubiX, Flavin prenyltransferase UbiX (Q9PPF1; by sequence model)
- Chlamydia muridarum (strain MoPn / Nigg): ubiX, Flavin prenyltransferase UbiX (Q9PKH2; by sequence model)
- Chlamydia pneumoniae (Chlamydophila pneumoniae): ubiX, Flavin prenyltransferase UbiX (Q9Z8S4; by sequence model)
- Chlamydia trachomatis serovar D (strain ATCC VR-885 / DSM 19411 / UW-3/Cx): ubiX, Flavin prenyltransferase UbiX (O84222; by sequence model)
- Deinococcus radiodurans (strain ATCC 13939 / DSM 20539 / JCM 16871 / CCUG 27074 / LMG 4051 / NBRC 15346 / NCIMB 9279 / VKM B-1422 / R1): ubiX, Flavin prenyltransferase UbiX (Q9RR91; by sequence model)
- Escherichia coli: ecdB, Probable UbiX-like flavin prenyltransferase (P69774; by sequence model)
- Escherichia coli (strain K12): ubiX, Flavin prenyltransferase UbiX (P0AG03; by sequence model)
- Escherichia coli O111:H-: ecdB, Probable UbiX-like flavin prenyltransferase (P69773; by sequence model)
- Escherichia coli O157:H7: ubiX, Flavin prenyltransferase UbiX (P0AG04; by sequence model); ecdB, Probable UbiX-like flavin prenyltransferase (P69772; by sequence model)
- Halalkalibacterium halodurans (strain ATCC BAA-125 / DSM 18197 / FERM 7344 / JCM 9153 / C-125) (Bacillus halodurans): ubiX, Flavin prenyltransferase UbiX (Q9KCC2; by sequence model)
- Helicobacter pylori (strain ATCC 700392 / 26695) (Campylobacter pylori): ubiX, Flavin prenyltransferase UbiX (O26011; by sequence model)
- Helicobacter pylori (strain J99 / ATCC 700824) (Campylobacter pylori J99): ubiX, Flavin prenyltransferase UbiX (Q9ZJE3; by sequence model)
- Lactiplantibacillus plantarum (strain ATCC BAA-793 / NCIMB 8826 / WCFS1) (Lactobacillus plantarum): lpdB, Flavin prenyltransferase LpdB (F9UT67; by similarity)
- Methanocaldococcus jannaschii (strain ATCC 43067 / DSM 2661 / JAL-1 / JCM 10045 / NBRC 100440) (Methanococcus jannaschii): ubiX, Flavin prenyltransferase UbiX (Q57566; by sequence model)
- Methanothermobacter thermautotrophicus (strain ATCC 29096 / DSM 1053 / JCM 10044 / NBRC 100330 / Delta H) (Methanobacterium thermoautotrophicum): ubiX, Flavin prenyltransferase UbiX (O26250; by sequence model)
- Neisseria meningitidis serogroup A / serotype 4A (strain DSM 15465 / Z2491): ubiX, Flavin prenyltransferase UbiX (Q9JW78; by sequence model)
- Neisseria meningitidis serogroup B (strain ATCC BAA-335 / MC58): ubiX, Flavin prenyltransferase UbiX (Q9JXP4; by sequence model)
- Pyrococcus abyssi (strain GE5 / Orsay): ubiX, Flavin prenyltransferase UbiX (Q9V030; by sequence model)
- Pyrococcus horikoshii (strain ATCC 700860 / DSM 12428 / JCM 9974 / NBRC 100139 / OT-3): ubiX, Flavin prenyltransferase UbiX (O58742; by sequence model)
- Rickettsia prowazekii (strain Madrid E): ubiX, Flavin prenyltransferase UbiX (Q9ZD09; by sequence model)
- Saccharolobus solfataricus (strain ATCC 35092 / DSM 1617 / JCM 11322 / P2) (Sulfolobus solfataricus): ubiX, Flavin prenyltransferase UbiX (Q9Y8K8; by sequence model)
- Saccharomyces cerevisiae (strain ATCC 204508 / S288c) (Baker's yeast): PAD1, Flavin prenyltransferase PAD1, mitochondrial (P33751; by sequence model)
- Salmonella typhi: ubiX, Flavin prenyltransferase UbiX (P0A246; by sequence model)
- Salmonella typhimurium (strain LT2 / SGSC1412 / ATCC 700720): ubiX, Flavin prenyltransferase UbiX (P0A245; by sequence model)
- Sedimentibacter hydroxybenzoicus (Clostridium hydroxybenzoicum): shdB, Probable UbiX-like flavin prenyltransferase (Q4R101; by sequence model)
- Streptomyces coelicolor (strain ATCC BAA-471 / A3(2) / M145): ubiX, Flavin prenyltransferase UbiX (Q9KYP1; by sequence model)
- Streptomyces sp. (strain D7): vdcB, Probable UbiX-like flavin prenyltransferase (Q9X696; by sequence model)
- Synechocystis sp. (strain ATCC 27184 / PCC 6803 / Kazusa): ubiX, Flavin prenyltransferase UbiX (P72743; by sequence model)
- Thauera aromatica: ubiX, Flavin prenyltransferase UbiX (P57767; by sequence model)
- Thermoplasma acidophilum (strain ATCC 25905 / DSM 1728 / JCM 9062 / NBRC 15155 / AMRC-C165): ubiX, Flavin prenyltransferase UbiX (Q9HJ72; by sequence model)
- Vibrio cholerae serotype O1 (strain ATCC 39315 / El Tor Inaba N16961): ubiX, Flavin prenyltransferase UbiX (Q9KP38; by sequence model)

Literature: PMID:39231435, PMID:26083743
